Sgo1 (MGI:MGI:1919665)
GO-CAM causal activity model. Organism: Mus musculus.

Annotated activities:
- Sgo1 has kinase binding [PMID 18331714]
- Sgo1 acts causally upstream of or within meiotic chromosome segregation [PMID 18331714]
- Sgo1 acts causally upstream of or within centriole-centriole cohesion [PMID 18331714]
Other statements:
- Sgo1 (located in centrosome) [PMID 18331714]
- Sgo1 (located in condensed chromosome, centromeric region (part of oocyte)) [PMID 18084284]
- Sgo1 (located in kinetochore) [PMID 18331714]
- Sgo1 (located in spindle pole) [PMID 18331714]